Pathway figure: Mammalian N-end rule pathway.,,, N-terminal residues are indicated by single-letter abbreviations for amino acids
Paper: Augmented generation of protein fragments during wakefulness as the molecular cause of sleep: a hypothesis. Alexander Varshavsky. Protein Sci. 2012 Nov;21(11):1634-1661. PMC3527701, F2
Automatic matches of the figure's words to Homo sapiens gene names (unchecked): UBR1, UBR2, UBR4, UBR5, ATE1, NTAN1, NTAQ1, CP

Caption: The mammalian N-end rule pathway.,,, N-terminal residues are indicated by single-letter abbreviations for amino acids. A yellow oval denotes the rest of a protein substrate. E3 ubiquitin ligases of the N-end rule pathway are called N-recognins. A: The Arg/N-end rule pathway. “Primary,” “secondary,” and “tertiary” denote mechanistically distinct subsets of destabilizing N-terminal residues. C* denotes oxidized N-terminal Cys, either Cys-sulfinate or Cys-sulfonate, produced in vivo by reactions that require nitric oxide (NO) and oxygen. Oxidized N-terminal Cys is arginylated by ATE1-encoded isoforms of arginyl-tRNA-protein transferase (R-transferase), which also arginylates N-terminal Asp (D) and Glu (E). N-terminal Asn (N) and Gln (Q) are deamidated by the NTAN1-encoded NtN-amidase and the NTAQ1-encoded NtQ-amidase, respectively. In addition to the binding sites that recognize primary destabilizing N-terminal residues, the UBR1, UBR2, UBR4 and UBR5 (EDD) N-recognins contain binding sites for substrates (denoted by a larger oval) that lack N-degrons and have internal (non-N-terminal) degradation signals., Polyubiquitylated Arg/N-end rule substrates are degraded to short peptides by the 26S proteasome. Hemin (Fe3+-heme) binds to R-transferase, inhibits its arginylation activity and accelerates its in vivo degradation.,, Hemin also binds to UBR-type N-recognins. Regulated degradation of specific proteins by the Arg/N-end rule pathway mediates the sensing of heme, NO, and oxygen; the elimination of misfolded proteins; the regulation of DNA repair; the fidelity of chromosome cohesion/segregation; the signaling by G proteins; the control of peptide import; the regulation of apoptosis, meiosis, viral infections, fat metabolism, cell migration, actin filaments, cardiovascular development, spermatogenesis, neurogenesis and memory; the functioning of adult organs, including the brain, muscle, testis and pancreas; and many functions in plants (Refs. –,,,,,,, and references therein). B: The Ac/N-end rule pathway. Although it is clear that this pathway is present in all or most eukaryotes, it has been characterized, thus far, only in yeast. This diagram illustrates the mammalian Ac/N-end rule pathway through an extrapolation from its S. cerevisiae version. Red arrow on the left indicates the removal of N-terminal Met by Met-aminopeptidases (MetAPs). This Met residue is retained if a residue at position 2 is nonpermissive (too large) for MetAPs. If the retained N-terminal Met or N-terminal Ala, Val, Ser, Thr, and Cys are followed by acetylation-permissive residues, the above N-terminal residues are Nt-acetylated by ribosome-associated Nt-acetylases. The resulting N-degrons are called Ac/N-degrons. The term “secondary” refers to the necessity of modification (Nt-acetylation) of a destabilizing N-terminal residue before a protein can be recognized by a cognate N-recognin. Although the second-position Gly or Pro residues can be made N-terminal by MetAPs, few proteins with N-terminal Gly or Pro are Nt-acetylated. [Color figure can be viewed in the online issue, which is available at wileyonlinelibrary.com.]
